Reaction: ATP:fatty acid 1-phosphotransferase
KEGG reaction R12793

Equation
ATP + Fatty acid <=> ADP + Acyl phosphate

Compounds
ATP (C00002, C10H16N5O13P3)
ADP (C00008, C10H15N5O10P2)
Fatty acid (C00162, CHO2R)
Acyl phosphate (C02133, CH2O5PR)

Substrate-product pairs
ATP / ADP (RC00002)

Enzymes
fatty acid kinase (EC 2.7.2.18)

Cross-references
RHEA: 60171
